Organism: Homo sapiens

Ligands in cell-cell communication lists:
Ethanol: listed by MetaLinksDB; metabolite activation; score 964

Receptor: KCNJ9
Protein name: G protein-activated inward rectifier potassium channel 3